Pathway figure: Focused Review of Synthetic Applications of Lawesson’s Reagent in Organic Synthesis
Paper: A Focused Review of Synthetic Applications of Lawesson’s Reagent in Organic Synthesis. Hena Khatoon, et al. Molecules. 2021 Nov;26(22):6937. PMC8618327, S24

Caption: Synthetic pathway to prepare 5-(3-indolyl)-2-substituted-1,3,4-thiadiazoles (76).
